SynGO synapse annotation of Gsk3b
Organism: Rattus norvegicus
Type: Gene Ontology causal activity model
Rationale: Fig 5, Overexpression of constitutively active S9A-GSK3B reduces dendritic PSD-95 and surface GluA1 Literal: "To investigate whether GSK-3beta, which can phosphorylate T19, affects endogenous PSD-95 distribution, we transfected either wild-type GSK-3beta or constitutively active (S9A) or KD (K85M/K86I) mutants of GSK-3beta in cultured hippocampal neurons and imaged the cells 2 d later (DIV 16 +/- 2). Overexpression of constitutively active GSK-3beta -S9A caused a 35% drop in the total intensity of PSD-95 staining in dendrites (Fig. 5A,B) as well as a decrease in surface GluA1 staining by 50% compared with neighboring untransfected neurons (Fig. 5C,D). KD-GSK-3beta had no effect on dendritic PSD-95 staining intensity or surface GluA1 (Fig. 5A-D). We found that overexpressing wild-type GSK-3beta did not significantly affect PSD-95 or surface GluA1 staining (Fig. 5A,B), likely due to GSK-3beta activity being suppressed by S9 phosphorylation under basal culture conditions (Fig. 2). These data are consistent with GSK-3beta phosphorylation reducing synaptic stability of PSD-95, leading to lower levels of PSD-95 in PSDs and reduced surface AMPA receptors." Fig. 6, Overexpression of T19A-PSD-95 that that cannot be phosphorylated by GSK3B prevents S9A-GSK3B-induced loss of PSD-95 and surface GluA1. Literal "Are the effects of S9A-GSK-3beta overexpression on PSD-95 and GluA1 specifically due to phosphorylation of T19? To address this question, we tested whether the effects of S9A-GSK-3beta can be blocked by overexpression of T19A-PSD-95 (Fig. 6A,B). In control neurons transfected with WT-PSD-95-EGFP, S9A-GSK-3beta overexpression caused a slight but significant decrease of EGFP intensity in spines (20%; Fig. 6C) and a 40% reduction in surface GluA1 immunostaining (Fig. 6D). In neurons cotransfected with mutant T19A-PSD-95-EGFP, overexpression of S9AGSK-3beta had no significant effect on PSD-95 or surface GluA1 (Fig. 6C,D). This ability of the T19A mutant overexpression to protect against GSK-3beta-induced reduction of dendritic PSD-95 and surface GluA1 supports the hypothesis that the effects of GSK-3beta on PSD-95 are mainly through phosphorylation of the T19 residue." Fig. 7D and E, RNAi knockdown of GSK3B reduces NMDA-induced loss of synaptic PSD-95. Literal: "In neurons (DIV 16+/-3) transfected with GSK-3beta shRNA and beta-gal marker, there was no significant effect on mean intensity of PSD-95 staining under basal conditions, compared with luciferase shRNA-transfected control neurons. Treatment with NMDA (75 micom, 10 min) resulted in 35% reduction in mean immunofluorescence staining intensity of dendritic PSD-95 in control neurons transfected with Luciferase shRNA (Fig. 7D,E). Notably, total PSD-95 protein levels were unaffected by NMDA treatment, as assayed by Western blotting (Fig. 2A). However, in neurons transfected with GSK-3beta shRNA, the NMDA-induced reduction of dendritic PSD-95 staining intensity was significantly curtailed (Fig. 7E), indicating that GSK-3beta is required for the loss of PSD-95 from synapses following NMDA stimulation." Fig. 11D. Overexpression of PSD-95-T19A that cannot be phosphorylated by GSK3B in CA1 pyramidal neurons blocks induction of LTD. Literal: "Cultured hippocampal slices at DIV 3-5 were biolistically transfected with PSD-95, T19A-PSD-95, or T19DPSD-95, plus EGFP to mark the transfected cells. Simultaneous paired recordings of EPSCs were obtained 3 d post-transfection from neighboring untransfected and transfected CA1 pyramidal neurons.... Because GSK3-beta activity is primarily implicated in synaptic depression (Peineau et al., 2007), we examined LTD induced at Schaffer collateral-CA1 synapses by a pairing protocol. The normalized magnitude of LTD in neurons transfected with wild-type PSD-95 or PSD-95-T19D was similar to neighboring untransfected cells (50%; Fig. 11D). However, LTD induction was inhibited in cells overexpressing the mutant PSD-95-T19A, with the magnitude of depression only reaching 20%of untransfected cells (Fig. 11D). These results suggest that T19 phosphorylation of PSD-95 is necessary for the normal induction of LTD." 9/11/2017 Pim - literal: "We present evidence that phosphorylation of T19 destabilizes PSD-95 in spines, reduces membrane association of PSD-95, and is essential for AMPA receptor internalization and induction of LTD.". Experimental description: Rat hippocampal neurons are used for the biochemical and morphological experiments. Literal from M6M "Cell culture and transfection. Hippocampal neurons were prepared from E18-E19 rats as described previously (Kim et al., 2007)," 9/11/2017 Pim - Over-expressed GSK3beta was of rat species; "Rat GSK-3β cDNA was cloned from rat brain Match-Maker Yeast-two hybrid library (Clonetech) "

Annotated activities:
1. activity of Gsk3b [PMID 23864697]
   part of: regulation of neurotransmitter receptor localization to postsynaptic specialization membrane (occurs in Schaffer collateral - CA1 synapse) [PMID 23864697]

2. activity of Gsk3b [PMID 23864697]
   part of: regulation of neurotransmitter receptor localization to postsynaptic specialization membrane (occurs in glutamatergic synapse (part of hippocampal formation)) [PMID 23864697]

Gene products: Gsk3b